Reaction: S-Adenosyl-L-methionine + N-Methyltyramine <-> S-Adenosyl-L-homocysteine + Hordenine (SABIO-RK)
Pathways: Metabolic pathways; Tyrosine metabolism
KEGG Reaction: R03943